Phosphorylase (UniProt Q59GM9, HMDBP08987)

Organism: Homo sapiens
Type: enzyme
General function: Involved in phosphorylase activity
Specific function: Phosphorylase is an important allosteric enzyme in carbohydrate metabolism. Enzymes from different sources differ in their regulatory mechanisms and in their natural substrates. However, all known phosphorylases share catalytic and structural properties
Domains: Phosphorylase (PF00343)

Associated metabolites
Pyridoxal 5'-phosphate

Gene Ontology
Function: catalytic activity; phosphorylase activity; transferase activity, transferring hexosyl groups; transferase activity, transferring glycosyl groups; pyridoxal phosphate binding; cofactor binding; binding; transferase activity
Process: primary metabolic process; metabolic process; carbohydrate metabolic process